# Kermesate
KEGG compound C22689
Also called: Kermesic acid; 3,5,6,8-Tetrahydroxy-1-methyl-9,10-dioxo-9,10-dihydroanthracene-2-carboxylate

## Properties
  Formula: C16H10O8
  Exact mass: 330.0376
  Mol weight: 330.24

## Reactions
  3'-Dehydrocarminate <=> 1,5-Anhydro-D-erythro-hex-1-en-3-ulose + Kermesate (R13184, EC 4.1.99.28)

## Cross-references
  PubChem: 497620044
